ATP:L-phenylalanine adenylyltransferase
KEGG reaction R00687

## Equation
ATP + L-Phenylalanine <=> Diphosphate + N-Adenylyl-L-phenylalanine
